Biosynthesis of N-acyl alanine in Bradyrhizobiaceae bacterium SG-6C

Organism: Bradyrhizobiaceae bacterium SG-6C (NCBI taxon 709797)
Biosynthetic class: other
Locus: AFOF01000007.1, positions 221111-221902
Annotation: completeness unknown, quality questionable.

Compounds
N-acyl alanine

Genes, in cluster order
CSIRO_0480 (EGP10046.1; 263 aa, - strand): hypothetical protein

References: PMID 28854168